MNXR103723: RE2768

Reaction: H(+) + cortisol + O2 + 2 NADPH = 11beta-hydroxyandrost-4-ene-3,17-dione + acetate + 2 NADP(+) + 2 H2O
Mass and charge balanced.

The same reaction in each source database:
- BiGG RE2768C (RE2768): Acetate + 2 H2O H2O + 2 Nicotinamide adenine dinucleotide phosphate + 11beta-Hydroxyandrost-4-ene-3,17-dione = H+ + 2 Nicotinamide adenine dinucleotide phosphate - reduced + O2 O2 + Crtsl c
- BiGG RE2768M (RE2768): Acetate + 2 H2O H2O + 2 Nicotinamide adenine dinucleotide phosphate + 11beta-Hydroxyandrost-4-ene-3,17-dione = H+ + 2 Nicotinamide adenine dinucleotide phosphate - reduced + O2 O2 + Crtsl c
- VMH RE2768C: O2 + h + 2 Nicotinamide adenine dinucleotide phosphate - reduced + cortisol => 2 Water + 2 Nicotinamide adenine dinucleotide phosphate + Acetate + 11beta-Hydroxyandrost-4-ene-3,17-dione
- VMH RE2768M: O2 + h + 2 Nicotinamide adenine dinucleotide phosphate - reduced + cortisol => 2 Water + 2 Nicotinamide adenine dinucleotide phosphate + Acetate + 11beta-Hydroxyandrost-4-ene-3,17-dione
